Organism: Pseudomonas aeruginosa PAO1
Location: Outer Membrane Vesicle
General function: response to stimulus, proteolysis
Specific function: metalloendopeptidase activity, protein binding involved in protein folding, metallopeptidase activity, heat shock protein binding

Gene Ontology
Component: membrane; plasma membrane
Function: metalloendopeptidase activity; protein binding involved in protein folding; metallopeptidase activity; heat shock protein binding
Process: response to stimulus; proteolysis

Protein: heat shock protein HtpX (htpX, PA2830)